Caption: WAVE2 complex regulates fetal liver HSC mobilization into the bone marrow by modulating c-Abl signaling. Loss of Hem1 leads to degradation of WAVE2 complex without affecting actin polymerization in fetal liver HSCs. Lodgment of fetal liver HSCs into the bone marrow is impaired under Hem1 mutation, which is related to inhibiting c-Abl signaling pathway activation with decreasing phosphorylated CrkL (pCrkL).
Paper: Molecular Modulation of Fetal Liver Hematopoietic Stem Cell Mobilization into Fetal Bone Marrow in Mice. Huihong Zeng, et al. Stem Cells Int. 2020;2020:8885154. PMC7755487, F5
Pathway figure: WAVE2 complex regulates fetal liver HSC mobilization into the bone marrow by modulating c-Abl signaling
